MNXR187805: [CysO sulfur-carrier protein]-S-L-cysteine hydrolase

Reaction: C-terminal Gly-NH-CH(2)-C(O)S-L-Cys (MNXM147926) + H2O (WATER) = C-terminal Gly-Gly residue (MNXM727945) + L-cysteine (MNXM738068)
Not balanced or not checked.
EC numbers: 3.13.1.6 ([CysO sulfur-carrier protein]-S-L-cysteine hydrolase)

The same reaction in each source database:
- ModelSEED rxn48087: H2O + [CysO sulfur-carrier protein]-Gly-NH-CH2-C(O)-S-L-cysteine = H+ + L-Cysteine + Thi-S
